EC 2.7.7.72: CCA tRNA nucleotidyltransferase (BRENDA) (part 2 of 4)

Protein in Archaeoglobus fulgidus: cca (O28126) [Xiong 2004, Pan 2010, Okabe 2003, Toh 2008, Cho 2008, Kuhn 2015]; studied in [Cho 2006, Mörl 2010, Igarashi 2011]
Reaction and mechanism in Archaeoglobus fulgidus: a tRNA precursor + 2 CTP + ATP = a tRNA with a 3' CCA end + 3 diphosphate (catalytic core and reaction mechanism of class I CCA-adding enzymes, overview) [Mörl 2010]
Natural substrates and products in Archaeoglobus fulgidus: CCA-adding enzymes recognize tRNA and tRNA-like structures as substrates, select and discriminate the correct nucleotides CTP and ATP against UTP and GTP, and, after incorporation of two C residues, the nucleotide specificity has to switch towards ATP without the help of a nucleic acid template. The enzymes have to stop polymerization exactly after three positions and recognize partial CCA-ends and add only the missing residues for completion, instead of stubbornly adding CCA-ends to their substrates, overview [Mörl 2010]; a tRNA precursor + 2 CTP + ATP -> a tRNA with a 3' CCA end + 3 diphosphate [Toh 2008]
Substrates and products in Archaeoglobus fulgidus: a tRNA precursor + 2 CTP + ATP -> a tRNA with a 3' CCA end + 3 diphosphate (tRNA does not rotate or translocate during C74 addition. A single flexible beta-turn orchestrates consecutive addition of all three nucleotides without significant movement of the tRNA on the enzyme surface) [Cho 2006]; a tRNA with a 3' CC end + ATP -> a tRNA with a 3' CCA end + diphosphate [Okabe 2003]; a tRNA with a 3' cytidine + CTP -> a tRNA with a 3' CC end + diphosphate [Okabe 2003]; a tRNA precursor + 2 CTP + ATP -> a tRNA with a 3' CCA end + 3 diphosphate (the 30-region of RNA is proofread, after two nucleotide additions, in the closed, active form of the complex at the AMP incorporation stage. This proofreading is a prerequisite for the maintenance of fidelity for complete CCA synthesis) [Toh 2008]; a tRNA precursor + 2 CTP + ATP <=> a tRNA with a 3' CCA end + 3 diphosphate (substrate is synthetic DNA templates based on the sequence of Escherichia coli tRNAVal. Overall reaction) [Igarashi 2011]; class I CCA enzymes do not catalyze diphosphorolysis in contrast to class II CCA enzymes, overview [Igarashi 2011]; a tRNA precursor + 2 CTP + ATP -> a tRNA with a 3' CCA end + 3 diphosphate [Cho 2008]; a tRNA precursor + CTP -> a tRNA with a 3' cytidine end + diphosphate (C74 addition) [Cho 2008]; a tRNA with a 3' CC end + ATP -> a tRNA with a 3' CCA end + diphosphate (A76 addition) [Cho 2008]; a tRNA with a 3' cytidine + CTP -> a tRNA with a 3' CC end + diphosphate (C75 addition) [Cho 2008]; tRNA minihelices, which contain only the acceptor stem and TPsiC stem-loop, are also efficiently subjected to CCACCA addition when they have guanosines at the first and second positions as well as a destabilized acceptor stem by virtue of mismatches and G-U wobbles [Kuhn 2015]
Metals and ions in Archaeoglobus fulgidus: Mg2+ (two metal ions are bound to the two catalytically important carboxylates. The first metal ion deprotonates the 3'-OH group of the tRNA primer and activates the resulting 3'-O for an attack at the a-phosphate of the incoming nucleotide. The second metal ion stabilizes the triphosphate moiety of the NTP and facilitates the leaving of the pyrophosphate group, overview) [Mörl 2010]; Mg2+ (essentially required, two metal ions are coordinated by highly conserved carboxylates and fulfill specific roles in catalyzing the reaction. Metal ion A activates the 3'-hydroxyl group of the primer for a nucleophilic in-line attack on the alpha-phosphate of the incoming NTP, while metal ion B promotes the leaving of the diphosphate group that is released during this reaction) [Igarashi 2011]; the nature of the divalent metal ions can influence the positioning of diphosphate in the active site [Igarashi 2011]
KM in Archaeoglobus fulgidus: 0.05 mM for CTP (pH 8.5, 50°C) [Okabe 2003]; 0.24 mM for ATP (pH 8.5, 50°C) [Okabe 2003]; 0.01 mM for CTP (C74 addition, pH and temperature not specified in the publication, mutant enzyme P295G) [Cho 2008]; 0.01 mM for CTP (C74 addition, pH and temperature not specified in the publication, wild-type enzyme) [Cho 2008]; 0.025 mM for CTP (C74 addition, pH and temperature not specified in the publication, mutant enzyme P295T) [Cho 2008]; 0.025 mM for CTP (C75 addition, pH and temperature not specified in the publication, mutant enzyme P295T) [Cho 2008]; 0.037 mM for CTP (C74 addition, pH and temperature not specified in the publication, mutant enzyme P295A) [Cho 2008]; 0.04 mM for CTP (C75 addition, pH and temperature not specified in the publication, mutant enzyme P295A) [Cho 2008]; 0.09 mM for CTP (C75 addition, pH and temperature not specified in the publication, mutant enzyme P295G) [Cho 2008]; 0.175 mM for CTP (C75 addition, pH and temperature not specified in the publication, wild-type enzyme) [Cho 2008]; 0.2 mM for CTP (C74 addition, pH and temperature not specified in the publication, mutant enzyme P295SA) [Cho 2008]; 0.233 mM for ATP (A76 addition, pH and temperature not specified in the publication, mutant enzyme P295G) [Cho 2008]; 0.3 mM for ATP (A76 addition, pH and temperature not specified in the publication, wild-type enzyme) [Cho 2008]; 0.35 mM for ATP (A76 addition, pH and temperature not specified in the publication, mutant enzyme P295T) [Cho 2008]; 0.65 mM for CTP (C75 addition, pH and temperature not specified in the publication, mutant enzyme P295SA) [Cho 2008]; 7.64 mM for ATP (A76 addition, pH and temperature not specified in the publication, mutant enzyme P295A) [Cho 2008]; 12.5 mM for ATP (A76 addition, pH and temperature not specified in the publication, mutant enzyme P295SA) [Cho 2008]
kcat in Archaeoglobus fulgidus: 0.76 s-1 for ATP (A76 addition, pH and temperature not specified in the publication, mutant enzyme P295SA) [Cho 2008]; 0.83 s-1 for ATP (A76 addition, pH and temperature not specified in the publication, mutant enzyme P295A) [Cho 2008]; 1.83 s-1 for CTP (C75 addition, pH and temperature not specified in the publication, mutant enzyme P295SA) [Cho 2008]; 2.46 s-1 for CTP (C75 addition, pH and temperature not specified in the publication, mutant enzyme P295G) [Cho 2008]; 2.48 s-1 for CTP (C75 addition, pH and temperature not specified in the publication, mutant enzyme P295A) [Cho 2008]; 2.55 s-1 for ATP (A76 addition, pH and temperature not specified in the publication, mutant enzyme P295G) [Cho 2008]; 2.55 s-1 for CTP (C74 addition, pH and temperature not specified in the publication, mutant enzyme P295SA) [Cho 2008]; 2.56 s-1 for ATP (A76 addition, pH and temperature not specified in the publication, wild-type enzyme) [Cho 2008]; 2.72 s-1 for ATP (A76 addition, pH and temperature not specified in the publication, mutant enzyme P295T) [Cho 2008]; 2.93 s-1 for CTP (C75 addition, pH and temperature not specified in the publication, mutant enzyme P295T) [Cho 2008]; 3.21 s-1 for CTP (C75 addition, pH and temperature not specified in the publication, wild-type enzyme) [Cho 2008]; 3.43 s-1 for CTP (C74 addition, pH and temperature not specified in the publication, mutant enzyme P295G) [Cho 2008]; 3.53 s-1 for CTP (C74 addition, pH and temperature not specified in the publication, mutant enzyme P295A) [Cho 2008]; 3.68 s-1 for CTP (C74 addition, pH and temperature not specified in the publication, wild-type enzyme) [Cho 2008]; 3.8 s-1 for CTP (C74 addition, pH and temperature not specified in the publication, mutant enzyme P295T) [Cho 2008]
Function in Archaeoglobus fulgidus: evolution (a class I CCA-adding enzyme. CCA-adding enzymes are essential RNA polymerases that emerged twice in evolution leading to different structural characteristics and unusual mechanistic solutions for an error-free and sequence-specific CCA polymerization reaction. The catalytic cleft is formed by the head, neck, and body domains. Evolution of class I and class II CCA-adding enzymes as well as poly(A) polymerases, overview) [Mörl 2010]; structure-function relationship, overview. The enzyme binds the tRNA top half in the correct orientation for CCA-addition in a cleft, the tRNA acceptor stem interacts with a highly conserved long alpha-helical element in an almost parallel orientation. In the position of nucleotide addition, the 3'-end is bound to the active site located in the enzyme's head domain, while the T loop of the tRNA contacts the tail domain. The bound tRNA substrate remains fixed at its binding site in the enzyme during the complete nucleotide incorporation process [Mörl 2010]; physiological function (CCA-adding enzymes represent vital components of the cell's tRNA maturation and maintenance system. The CCA end, added to the tRNA by the CCA tRNA nucleotidyltransferase, is the site of aminoacylation, and aminoacyl tRNA synthetases fuse the individual amino acids to the ribose moiety of the terminal A residue. Second, the CCA terminus is required for the correct positioning of the aminoacyl-tRNA in the ribosome's A- and P-site in order to guarantee an efficient peptidyl transfer reaction. The CCA-adding enzyme represents an essential activity in the majority of organisms) [Mörl 2010]; evolution (diphosphorolysis of class II enzymes establishes a fundamental difference from class I enzymes, and it is achieved only with the tRNA structure and with specific divalent metal ions) [Igarashi 2011]; the CCA enzymes are unusual RNA polymerases, which catalyze CCA addition to positions 74-76 at the tRNA 3' end without using a nucleic acid template, reaction mechanism of CCA addition, overview [Igarashi 2011]; physiological function (CCA enzymes catalyze stepwise CCA addition to the tRNA 3' end at positions 74--76 as an obligatory sequence for tRNA activity in the cell) [Igarashi 2011]; physiological function (whereas CCA is added to stable tRNAs and tRNA-like transcripts, a second CCA repeat is added to certain unstable transcripts to initiate their degradation. Following the first CCA addition cycle, nucleotide binding to the active site triggers a clockwise screw motion, producing torque on the RNA. This ejects stable RNAs, whereas unstable RNAs are refolded while bound to the enzyme and subjected to a second CCA catalytic cycle. Intriguingly, with the CCA-adding enzyme acting as a molecular vise, the RNAs proofread themselves through differential responses to its interrogation between stable and unstable substrates) [Kuhn 2015]
Source tissue in Archaeoglobus fulgidus: cell culture (optimal growth condition of the organismat 83°C) [Igarashi 2011]
Variants in Archaeoglobus fulgidus: P295A (kcat /Km for C74 addition is 28% of wild-type value, kcat /Km for C75 addition is 33% of wild-type value, kcat /Km for A76 addition is 1% of wild-type value) [Cho 2008]; P295G (kcat /Km for C74 addition is 94% of wild-type value, kcat /Km for C75 addition is 15% of wild-type value, kcat /Km for A76 addition is 129% of wild-type value) [Cho 2008]; P295S (kcat /Km for C74 addition is 3% of wild-type value, kcat /Km for C75 addition is 1% of wild-type value, kcat /Km for A76 addition is 1% of wild-type value) [Cho 2008]; P295T (kcat /Km for C74 addition is 36% of wild-type value, kcat /Km for C75 addition is 67% of wild-type value, kcat /Km for A76 addition is 92% of wild-type value) [Cho 2008]
pH optimum in Archaeoglobus fulgidus: 8.5 (assay at) [Okabe 2003]
Temperature optimum in Archaeoglobus fulgidus: 50 °C (assay at) [Okabe 2003]; 55 °C (assay at) [Igarashi 2011]
Crystal structure in Archaeoglobus fulgidus: hanging-drop vapour diffusion method at 4°C, crystal structure of the enzyme in complex with tRNA [Xiong 2004]; cocrystal structures of the enzyme complexed with both a tRNA mimic and nucleoside triphosphates under catalytically active conditions. The structures suggest that adenosine 5'-monophosphate is incorporated onto the A76 position of the tRNA via a carboxylate-assisted, one-metal-ion mechanism with aspartate 110 functioning as a general base. The discrimination against incorporation of cytidine 5'-triphosphate at position 76 arises from improper placement of the a phosphate of the incoming CTP, which results from the interaction of C with arginine 224 and prevents the nucleophilic attack by the 3' hydroxyl group of cytidine75 [Pan 2010]; crystal structure analysis [Mörl 2010]; crystal structures of the CCA-adding enzyme, and its complexes with CTP and ATP at 2.0, 2.0 and 2.7 A resolutions, respectively [Okabe 2003]; cocrystallisation of enzyme complexes with nine distinct tRNA minihelices. All of the binary and ternary complex crystals belong to the space group P4(3)2(1)2, and contain one complex molecule in the asymmetric unit. Crystal structures are solved at 2.5 to 3.05 A resolutions by molecular replacement [Toh 2008]; in complex with a human MenBeta minihelix. The unstable minihelix is bound between the enzymes catalytic center, comprised of the head and neck domains, and its tail domain. The minihelix perfectly mimics full-length tRNA with its acceptor and TPsiC stems folding into a continuous A-type RNA helix. The TPsiC loop is in the same conformation as in full-length tRNA [Kuhn 2015]
Cloning in Archaeoglobus fulgidus: overexpression in Escherichia coli [Okabe 2003, Toh 2008]; overexpression of C-terminally His-tagged enzyme in Escherichia coli [Igarashi 2011]
Purification in Archaeoglobus fulgidus: recombinant C-terminally His-tagged enzyme from Escherichia coli [Igarashi 2011]
Names used in Archaeoglobus fulgidus: CCA-adding enzyme [Xiong 2004, Cho 2006, Mörl 2010, Okabe 2003, Toh 2008, Cho 2008]; class I CCA-adding enzyme [Mörl 2010]; ATP(CTP):tRNA nucleotidyltransferase [Okabe 2003]; AfCCA [Toh 2008]; CCA enzyme [Igarashi 2011]; class I CCA [Igarashi 2011]; class I CCA enzyme [Igarashi 2011]

Protein in Homo sapiens: TRNT1 (Q96Q11) [Augustin 2003, Hoffmeier 2010, Sasarman 2015, Liwak-Muir 2016, Ernst 2015]; studied in [Mörl 2010, Vörtler 2010, Igarashi 2011]
Reaction and mechanism in Homo sapiens: a tRNA precursor + 2 CTP + ATP = a tRNA with a 3' CCA end + 3 diphosphate (catalytic core and reaction mechanism of class II CCA-adding enzymes, overview) [Mörl 2010]
Natural substrates and products in Homo sapiens: the enzyme catalyses a unique template-independent but sequence-specific nucleotide polymerization reaction, active site structure and molecular mechanism, overview. Construction of a corkscrew model for CCA addition that includes a fixed active site and a traveling tRNA-binding region formed by flexible parts of the protein [Augustin 2003]; CCA-adding enzymes recognize tRNA and tRNA-like structures as substrates, select and discriminate the correct nucleotides CTP and ATP against UTP and GTP, and, after incorporation of two C residues, the nucleotide specificity has to switch towards ATP without the help of a nucleic acid template. The enzymes have to stop polymerization exactly after three positions and recognize partial CCA-ends and add only the missing residues for completion, instead of stubbornly adding CCA-ends to their substrates, overview [Mörl 2010]; the specific enzyme incorporates only a highly restricted number of nucleotides in a tRNA primer and then stops polymerization at a high efficiency and accuracy. It selects exclusively CTP and ATP for incorporation and discriminates strongly against the other two nucleotide triphosphates. It does not require a nucleic acid template for directing order and nature of nucleotides to be inserted and is highly selective for tRNA-like structures as a polymerization substrate. The enzyme fulfills both functions in maintenance/repair as well as de novo polymerization [Vörtler 2010]; a tRNA precursor + 2 CTP + ATP <=> a tRNA with a 3' CCA end + 3 diphosphate [Igarashi 2011]; a tRNA with a 3' CCA end + 3 diphosphate <=> a tRNA precursor + 2 CTP + ATP [Igarashi 2011]
Substrates and products in Homo sapiens: yeast tRNAPhe + 2 CTP + ATP -> yeast tRNAPhe with 3'-CCA end + 3 diphosphate (preparation of substrate lacking the CCA-terminus or ending with a partial CCA-end) [Hoffmeier 2010]; class 2 enzymes select the nucleotides to be incorporated by a true amino acid template that consists of the three highly conserved residues glutamic acid, aspartic acid and arginine (EDxxR). The arginine residue forms hydrogen bonds with ATP (1 bond) and CTP (2 bonds), assisted by aspartate that contributes one hydrogen bond [Vörtler 2010]; a tRNA precursor + 2 CTP + ATP <=> a tRNA with a 3' CCA end + 3 diphosphate (substrate is synthetic DNA templates based on the sequence of Escherichia coli tRNAVal. Overall reaction, class II CCA-adding enzymes also perform the reverse reaction, mechanism, overview. The enzyme catalyzes diphosphorolysis slowly relative to the forward nucleotide addition and that it exhibits weak binding affinity to diphosphate relative to NTP) [Igarashi 2011]; a tRNA with a 3' CCA end + 3 diphosphate <=> a tRNA precursor + 2 CTP + ATP (substrate is synthetic DNA templates based on the sequence of Escherichia coli tRNAVal. Overall reaction, class II CCA-adding enzymes also perform the reverse reaction, mechanism, overview. The enzyme catalyzes diphosphorolysis slowly relative to the forward nucleotide addition and that it exhibits weak binding affinity to diphosphate relative to NTP) [Igarashi 2011]; only class II CCA enzymes catalyze diphosphorolysis, the reaction can initiate from all three CCA positions and proceed processively until the removal of nucleotide C74. Diphosphorolysis enables class II enzymes to efficiently remove an incorrect A75 nucleotide from the 3' end, at a rate much faster than the rate of A75 incorporation, suggesting the ability to perform a previously unexpected quality control mechanism for CCA synthesis. No activity with non-tRNA substrate BMVTLSTyr or U2 snRNA. The enzyme shows a robust activity with tRNA-A75, degrading it down to tRNA-A73 (by 50%) while showing a minor activity with tRNA-C76 (less than 5% substrate conversion) and no activity with tRNA-A74. The incorrect A75 is more readily removed than it is synthesized, suggesting a quality control mechanism that can improve the overall accuracy of CCA synthesis [Igarashi 2011]; a tRNA precursor + 2 CTP + ATP -> a tRNA with a 3' CCA end + 3 diphosphate [Ernst 2015]
Metals and ions in Homo sapiens: Mg2+ (essentially required, two metal ions are coordinated by highly conserved carboxylates and fulfill specific roles in catalyzing the reaction. Metal ion A activates the 3'-hydroxyl group of the primer for a nucleophilic in-line attack on the alpha-phosphate of the incoming NTP, while metal ion B promotes the leaving of the diphosphate group that is released during this reaction) [Vörtler 2010]; Mn2+ cannot substitute for Mg2+ [Vörtler 2010]; Mg2+ (essentially required, two metal ions are coordinated by highly conserved carboxylates and fulfill specific roles in catalyzing the reaction. Metal ion A activates the 3'-hydroxyl group of the primer for a nucleophilic in-line attack on the alpha-phosphate of the incoming NTP, while metal ion B promotes the leaving of the diphosphate group that is released during this reaction. The Mg2+ ions are also required for the diposphorolysis reaction, overview) [Igarashi 2011]; the nature of the divalent metal ions can influence the positioning of diphosphate in the active site [Igarashi 2011]
Activators (+) in Homo sapiens: protein Hfq (the multifunctional protein Hfq, originally discovered as a host factor for phage Qb, can stimulate the CCA-adding activity, Hfq facilitates the release of the reaction product, after CCA addition has taken place) [Mörl 2010]
KM in Homo sapiens: 0.008 mM for a tRNA precursor (mutant D139A, pH not specified in the publication, temperature not specified in the publication) [Ernst 2015]; 0.119 mM for a tRNA precursor (wild-type, pH not specified in the publication, temperature not specified in the publication) [Ernst 2015]
kcat in Homo sapiens: 0.09 s-1 for a tRNA precursor (wild-type, pH not specified in the publication, temperature not specified in the publication) [Ernst 2015]; 0.11 s-1 for a tRNA precursor (mutant D139A, pH not specified in the publication, temperature not specified in the publication) [Ernst 2015]
kcat/KM in Homo sapiens: 0.07 mM-1 s-1 for a tRNA precursor (mutant D139A, pH not specified in the publication, temperature not specified in the publication) [Ernst 2015]; 1.23 mM-1 s-1 for a tRNA precursor (wild-type, pH not specified in the publication, temperature not specified in the publication) [Ernst 2015]
Function in Homo sapiens: physiological function (all tRNA molecules carry the invariant sequence CCA at their 3'-terminus for amino acid attachment. The post-transcriptional addition of CCA is carried out by ATP(CTP):tRNA nucleotidyltransferase, also called CCase. This enzyme catalyses a unique template-independent but sequence-specific nucleotide polymerization reaction) [Augustin 2003]; evolution (a class II CCA-adding enzyme. Compared to class I, class II CCA-adding enzymes show a much higher evolutionary conservation of individual catalytic core motifs. Evolution of class I and class II CCA-adding enzymes as well as poly(A) polymerases, overview) [Mörl 2010]; malfunction (mutations around the active site of the Sulfolobus shibatae enzyme interfere with CCA-addition, but have only a minor affect on tRNA binding) [Mörl 2010]; structure-function relationship, overview. The active site is located in the N-terminal part of the enzyme and consists of five elements that are involved in metal ion binding, catalysis, ribose recognition, nucleotide selection, and templating. Motif A is located in the head domain and includes the general signature motif of all nucleotidyltransferases with the two metal-binding carboxylates DxD that are involved in catalysis and binding of the triphosphate moiety of the incoming nucleotides. The head domain carries motif B, where highly conserved residues play a critical role in discriminating between NTPs and dNTPs. The neck domain contains motif D, a single nucleotide-binding pocket that is specific for binding of CTP and ATP. Head and neck domain form a cleft that binds the incoming nucleotide as well as the 3'-end of the tRNA primer. The body and tail domains at the enzyme's C-terminus recognize the top-half region of the tRNA primer. The CCA-enzyme does not move along the tRNA during synthesis but remains at a fixed position [Mörl 2010]; physiological function (CCA-adding enzymes represent vital components of the cell's tRNA maturation and maintenance system. The CCA end, added to the tRNA by the CCA tRNA nucleotidyltransferase, is the site of aminoacylation, and aminoacyl tRNA synthetases fuse the individual amino acids to the ribose moiety of the terminal A residue. Secondly, the CCA terminus is required for the correct positioning of the aminoacyl-tRNA in the ribosome's A- and P-site in order to guarantee an efficient peptidyl transfer reaction. The CCA-adding enzyme represents an essential activity in the majority of organisms) [Mörl 2010]
Function in Homo sapiens: evolution (with a possible origin of ancient telomerase-like activity, the CCA-adding enzymes obviously emerged twice during evolution, leading to structurally different, but functionally identical enzymes. While the enzyme class 1 is exclusively found in archaea, class 2 tRNA-nucleotidyltransferases are present in eukaryotes and bacteria. In class 2 enzymes, only the head domain carries a beta sheet and forms the nucleotidyltransferase core, while neck, body and tail consist exclusively of alpha helices, giving the enzyme a hook- or seahorse-like overall structure. The chemical mechanism underlying the polymerization appears conserved in all polymerases across the three kingdoms of life) [Vörtler 2010]; malfunction (CCA ends with misincorporated nucleotides are only rarely detected. Only under rather artificial in vitro conditions, e.g. in the presence of Mn2+ ions instead of Mg2+ or deviating NTP concentrations, incorporation of CCC as well as poly(C) tails can be observed) [Vörtler 2010]; in class 2 enzymes, only the head domain carries a beta-sheet and forms the nucleotidyltransferase core, while neck, body and tail consist exclusively of alpha helices, giving the enzyme a hook- or seahorse-like overall structure, structure-function relationship, overview [Vörtler 2010]; physiological function (tRNA-nucleotidyltransferases are RNA polymerases responsible for the synthesis of the nucleotide triplet CCA at the 3'-terminus of tRNAs. As this CCA end represents an essential functional element for aminoacylation and translation, the CCA-adding enzymes are of vital importance in all organisms. The enzyme fulfills both functions in maintenance/repair as well as de novo polymerization) [Vörtler 2010]; evolution (diphosphorolysis of class II enzymes establishes a fundamental difference from class I enzymes, and it is achieved only with the tRNA structure and with specific divalent metal ions) [Igarashi 2011]; the CCA enzymes are unusual RNA polymerases, which catalyze CCA addition to positions 74-76 at the tRNA 3' end without using a nucleic acid template, reaction mechanism of CCA addition and reverse phosphorolysis reaction, overview [Igarashi 2011]; physiological function (CCA enzymes catalyze stepwise CCA addition to the tRNA 3' end at positions 74-76 as an obligatory sequence for tRNA activity in the cell. Only class II CCA enzymes catalyze pyrophosphorolysis, the reaction can initiate from all three CCA positions and proceed processively until the removal of nucleotide C74. Diphosphorolysis enables class II enzymes to efficiently remove an incorrect A75 nucleotide from the 3' end, at a rate much faster than the rate of A75 incorporation, suggesting the ability to perform a previously unexpected quality control mechanism for CCA synthesis) [Igarashi 2011]
Function in Homo sapiens: physiological function (conserved motif C in CCA-adding enzyme forms a flexible spring element modulating the relative orientation of the enzyme's head and body domains to accommodate the growing 3'-end of the tRNA. These conformational transitions initiate the rearranging of the templating amino acids to switch the specificity of the nucleotide binding pocket from CTP to ATP during CCA-synthesis) [Ernst 2015]
Localisation in Homo sapiens: mitochondrion (human mitochondrial tRNA-nucleotidyltransferase) [Augustin 2003]; mitochondrion [Sasarman 2015, Liwak-Muir 2016, Ernst 2015]
Source tissue in Homo sapiens: fibroblast (TRNT1 protein levels are 10fold lower in muscle than in fibroblasts) [Sasarman 2015]; muscle (TRNT1 protein levels are 10fold lower in muscle than in fibroblasts) [Sasarman 2015]; fibroblast [Liwak-Muir 2016]
Variants in Homo sapiens: replacement of residues 100117 in the human enzyme by the corresponding part of the Escherichia coli enzyme, positions 6687, leading to the chimera HEH with human enzyme N-terminus, Escherichia coli flexible loop, human enzyme C-terminus. Replacement of the region in the Escherichia coli enzyme by the human loop element, representing the reciprocal experiment, chimera EHE. Whereas the wild-type enzymes incorporate the complete CCA sequence, the chimeric enzymes EHE, HEH show a reduced activity and add only 2 C residues to the tRNA substrate. The chimeras EHE, HEH show a 45- to 145fold reduced kcat for A-incorporation. The corresponding KM values are consistent with the KM values of the loop donor enzymes [Hoffmeier 2010]; replacement of the highly conserved residues glutamic acid, aspartic acid and arginine o f the EDxxR motif aabolishes nucleotide specificity of the enzyme [Vörtler 2010]; L166S (and T154I, compound heterozygous mutation identified in a patient with sideroblastic anemia with B-cell immunodeficiency, periodic fevers, and developmental delay) [Liwak-Muir 2016]; R190I (homozygous mutation identified in a patient with sideroblastic anemia with B-cell immunodeficiency, periodic fevers, and developmental delay) [Liwak-Muir 2016]; T154I (and L166S, compound heterozygous mutation identified in a patient with sideroblastic anemia with B-cell immunodeficiency, periodic fevers, and developmental delay) [Liwak-Muir 2016]; D139A (mutant shows a strong reduction in the addition of the terminal A position) [Ernst 2015]; G143A (similar to wild-type, mutant catalyzes the addition of the complete CCA sequence) [Ernst 2015]; R153A (similar to wild-type, mutant catalyzes the addition of the complete CCA sequence) [Ernst 2015]
Subunits in Homo sapiens: four domain architecture with a cluster of conserved residues forming a positively charged cleft between the first two domains, modeling of human mitochondrial tRNA-nucleotidyltransferase monomer [Augustin 2003]; class II enzymes found in bacteria and eukaryotes carry a flexible loop in their catalytic core required for switching the specificity of the nucleotide binding pocket from CTP- to ATP-recognition, with the existence of conserved loop families. Loop replacements within families do not interfere with enzymatic activity. Modeling experiments suggest specific interactions of loop positions with important elements of the protein, forming a lever-like structure [Hoffmeier 2010]; in class 2 enzymes, only the head domain carries a beta-sheet and forms the nucleotidyltransferase core, while neck, body and tail consist exclusively of alpha helices, giving the enzyme a hook- or seahorse-like overall structure, structure-function relationship, overview [Vörtler 2010]
Temperature optimum in Homo sapiens: 37 °C (assay at) [Igarashi 2011]
Crystal structure in Homo sapiens: purified recombinant monomeric native enzyme or enzyme in complex with thimerosal, sitting drop vapor diffusion method, mixing of 0.003-0.005 ml of protein solution with 0.001 ml of reservoir solution containing 100 mM sodium citrate, pH 5.6, 2.2 M ammonium sulfate, and equilibration against 0.4 ml of reservoir solution, 3 days to 3 weeks, for ligand bound enzyme crystals soaking in reservoir solution containing 0.5 mM thimerosal for 45 min, 18°C, X-ray diffraction structure determination and analysis at 3.4-3.7 A resolution, single isomorphous replacement [Augustin 2003]; modeling of a loop sequence inserted into the structure of human CCA-adding enzyme based on pdb-entry 1OU5. The conserved loop residue R105 forms a salt bridge to the first residue E164 of the amino acid template EDxxR in motif D [Hoffmeier 2010]
Cloning in Homo sapiens: mitochondrial CCase, expression as N-terminally His-tagged enzyme in Escherichia coli strain BL21 CodonPlus (DE3)-RP [Augustin 2003]; expression in Escherichia coli [Hoffmeier 2010]; overexpression of C-terminally His-tagged enzyme in Escherichia coli [Igarashi 2011]
Purification in Homo sapiens: recombinant N-terminally His-tagged mitochondrial CCase from Escherichia coli strain BL21 CodonPlus (DE3)-RP by nickel affinity chromatography and gel filtration to over 95% purity [Augustin 2003]; recombinant C-terminally His-tagged enzyme from Escherichia coli [Igarashi 2011]
Application in Homo sapiens: medicine (the clinical phenotypes associated with TRNT1 mutations are largely due to impaired mitochondrial translation, resulting from defective CCA addition to mitochondrial tRNASer(AGY), and the severity of this biochemical phenotype determines the severity and tissue distribution of clinical features. TRNT1 mutations A148V and.D128G/Y173F are identified in two unrelated subjects with different clinical features. The first presented with acute lactic acidosis at 3 weeks of age and developed severe developmental delay, hypotonia, microcephaly, seizures, progressive cortical atrophy, neurosensorial deafness, sideroblastic anemia and renal Fanconi syndrome, dying at 21 months. The second presented at 3.5 years with gait ataxia, dysarthria, gross motor regression, hypotonia, ptosis and ophthalmoplegia and had abnormal signals in brainstem and dentate nucleus. In subject 1, muscle biopsy showed combined oxidative phosphorylation defects, but there was no oxidative phosphorylation deficiency in fibroblasts from either subject, despite a 10fold reduction in TRNT1 protein levels in fibroblasts of the first subject. In normal controls, TRNT1 protein levels are 10fold lower in muscle than in fibroblasts) [Sasarman 2015]; medicine (congenital sideroblastic anemia causing mutations in patient-derived fibroblasts do not affect subcellular localization of TRNT1 and show no gross morphological differences when compared to control cells. Both basal and maximal respiration rates are decreased in patient cells) [Liwak-Muir 2016]
Names used in Homo sapiens: ATP(CTP):tRNA nucleotidyltransferase [Augustin 2003]; CCA-adding enzyme [Augustin 2003, Mörl 2010, Vörtler 2010]; CCase [Augustin 2003]; class II CCA-adding enzyme [Mörl 2010]; class 2 tRNA-nucleotidyltransferase [Vörtler 2010]; CCA enzyme [Igarashi 2011]; class II CCA [Igarashi 2011]; class II CCA enzyme [Igarashi 2011]; TRNT1 [Sasarman 2015, Ernst 2015]

References:
[Augustin 2003] Augustin, M.A.; Reichert, A.S.; Betat, H.; Huber, R.; Morl, M.; Steegborn, C. Crystal structure of the human CCA-adding enzyme: insights into template-independent polymerization (2003), J. Mol. Biol., 328, 985-994.
[Xiong 2004] Xiong, Y.; Steitz, T.A. Mechanism of transfer RNA maturation by CCA-adding enzyme without using an oligonucleotide template (2004), Nature, 430, 640-645.
[Cho 2006] Cho, H.D.; Chen, Y.; Varani, G.; Weiner, A.M. A model for C74 addition by CCA-adding enzymes: C74 addition, like C75 and A76 addition, does not involve tRNA translocation (2006), J. Biol. Chem., 281, 9801-9811.
[Hoffmeier 2010] Hoffmeier, A.; Betat, H.; Bluschke, A.; Gunther, R.; Junghanns, S.; Hofmann, H.J.; Morl, M. Unusual evolution of a catalytic core element in CCA-adding enzymes (2010), Nucleic Acids Res., 38, 4436-4447.
[Pan 2010] Pan, B.; Xiong, Y.; Steitz, T.A. How the CCA-adding enzyme selects adenine over cytosine at position 76 of tRNA (2010), Science, 330, 937-940.
[Mörl 2010] Mörl, M.; Betat, H.; Rammelt, C. TRNA nucleotidyltransferases: ancient catalysts with an unusual mechanism of polymerization (2010), Cell. Mol. Life Sci., 67, 1447-1463.
[Okabe 2003] Okabe, M.; Tomita, K.; Ishitani, R.; Ishii, R.; Takeuchi, N.; Arisaka, F.; Nureki, O.; Yokoyama, S. Divergent evolutions of trinucleotide polymerization revealed by an archaeal CCA-adding enzyme structure (2003), EMBO J., 22, 5918-5927.
[Toh 2008] Toh, Y.; Numata, T.; Watanabem K.; Takeshita, D.; Nureki, O.; Tomita, K. Molecular basis for maintenance of fidelity during the CCA-adding reaction by a CCA-adding enzyme (2008), EMBO J., 27, 1944-1952.
[Vörtler 2010] Vörtler, S.; Mörl, M. tRNA-nucleotidyltransferases: Highly unusual RNA polymerases with vital functions (2010), FEBS Lett., 584, 297-302.
[Igarashi 2011] Igarashi, T.; Liu, C.; Morinaga, H.; Kim, S.; Hou, Y. Pyrophosphorolysis of CCA addition: implication for fidelity (2011), J. Mol. Biol., 414, 28-43.
[Cho 2008] Cho, H.D.; Sood, V.D.; Baker, D.; Weiner, A.M. On the role of a conserved, potentially helix-breaking residue in the tRNA-binding alpha-helix of archaeal CCA-adding enzymes (2008), RNA, 14, 1284-1289.
[Kuhn 2015] Kuhn, C.D.; Wilusz, J.E.; Zheng, Y.; Beal, P.A.; Joshua-Tor, L. On-enzyme refolding permits small RNA and tRNA surveillance by the CCA-adding enzyme (2015), Cell, 160, 644-658.
[Sasarman 2015] Sasarman, F.; Thiffault, I.; Weraarpachai, W.; Salomon, S.; Maftei, C.; Gauthier, J.; Ellazam, B.; Webb, N.; Antonicka, H.; Janer, A.; Brunel-Guitton, C.; Elpeleg, O.; Mitchell, G.; Shoubridge, E.A. The 3 addition of CCA to mitochondrial tRNASer(AGY) is specifically impaired in patients with mutations in the tRNA nucleotidyl transferase TRNT1 (2015), Hum. Mol. Genet., 24, 2841-2847.
[Liwak-Muir 2016] Liwak-Muir, U.; Mamady, H.; Naas, T.; Wylie, Q.; McBride, S.; Lines, M.; Michaud, J.; Baird, S.D.; Chakraborty, P.K.; Holcik, M. Impaired activity of CCA-adding enzyme TRNT1 impacts OXPHOS complexes and cellular respiration in SIFD patient-derived fibroblasts (2016), Orphanet J. Rare Dis., 11, 79.
[Ernst 2015] Ernst, F.G.; Rickert, C.; Bluschke, A.; Betat, H.; Steinhoff, H.J.; Moerl, M. Domain movements during CCA-addition: a new function for motif C in the catalytic core of the human tRNA nucleotidyltransferases (2015), RNA Biol., 12, 435-446.